Nicotinate and nicotinamide metabolism in Staphylococcus aureus
Subsystem of Staphylococcus aureus N315 (BioModels MODEL2007150001), a genome-scale metabolic model of Staphylococcus aureus. It holds 12 reactions and 6 genes.
The model assigns no subsystems; reactions are grouped by the KEGG pathway of their KEGG reaction, so a group may be only a fragment of its pathway.

1. Nicotinate D-ribonucleotide:pyrophosphate phosphoribosyltransferase (R01724), EC 6.3.4.21
   Nicotinate D-ribonucleotide + Diphosphate <-> Nicotinate + 5-Phospho-alpha-D-ribose 1-diphosphate  (cytosol)
   Genes: SA1729
   KEGG R01724

2. Nicotinate D-ribonucleoside:orthophosphate ribosyltransferase (R02295), EC 2.4.2.1
   Nicotinate D-ribonucleoside + Orthophosphate <-> Nicotinate + alpha-D-Ribose 1-phosphate  (cytosol)
   Genes: SA0131 or SA1940
   KEGG R02295

3. Nicotinamide amidohydrolase (R01268), EC 3.5.1.19
   Nicotinamide + H2O <-> Nicotinate + Ammonia  (cytosol)
   KEGG R01268

4. N-Ribosylnicotinamide:orthophosphate ribosyltransferase (R02294), EC 2.4.2.1
   Nicotinamide-beta-riboside + Orthophosphate <-> Nicotinamide + alpha-D-Ribose 1-phosphate  (cytosol)
   Genes: SA0131 or SA1940
   KEGG R02294

5. N-Ribosylnicotinamide ribohydrolase (R01273), EC 3.2.2.1, 3.2.2.3
   Nicotinamide-beta-riboside + H2O <-> Nicotinamide + D-Ribose  (cytosol)
   Genes: SA2078
   KEGG R01273

6. ATP:NAD+ 2'-phosphotransferase (R00104), EC 2.7.1.23
   ATP + NAD+ <-> ADP + NADP+  (cytosol)
   Genes: SA0865
   KEGG R00104

7. ATP:nicotinamide-nucleotide adenylyltransferase (R00137), EC 2.7.7.1, 2.7.7.18
   ATP + Nicotinamide D-ribonucleotide <-> Diphosphate + NAD+  (cytosol)
   Genes: SA1422
   KEGG R00137

8. ATP:nicotinamide-nucleotide adenylyltransferase (R03005), EC 2.7.7.1, 2.7.7.18
   ATP + Nicotinate D-ribonucleotide <-> Diphosphate + Deamino-NAD+  (cytosol)
   Genes: SA1422
   KEGG R03005

9. Deamido-NAD+:L-glutamine amido-ligase (AMP-forming) (R00257), EC 6.3.5.1
   ATP + Deamino-NAD+ + L-Glutamine + H2O <-> AMP + Diphosphate + NAD+ + L-Glutamate  (cytosol)
   KEGG R00257

10. Nicotinamide ribonucleotide phosphohydrolase (R02323), EC 3.1.3.5, 3.1.3.-
   Nicotinamide D-ribonucleotide + H2O <-> Nicotinamide-beta-riboside + Orthophosphate  (cytosol)
   KEGG R02323

11. Nicotinate D-ribonucleotide phosphohydrolase (R03346), EC 3.1.3.5, 3.1.3.-
   Nicotinate D-ribonucleotide + H2O <-> Nicotinate D-ribonucleoside + Orthophosphate  (cytosol)
   KEGG R03346

12. NADP phosphatase (R00118), EC 3.1.3.-
   NADP+ + H2O <-> Orthophosphate + NAD+  (cytosol)
   KEGG R00118